Regulon: CzcR1 regulon
Species: Lactobacillus reuteri JCM 1112
Database: RegPrecise 3
Biological process: Zinc resistance; Cobalt resistance; Cadmium resistance
Regulator family: ArsR
Regulator locus tag: LAR_1706
Regulog: CzcR1 - Lactobacillaceae
Regulator type: Transcription factor
Regulation mode: repressor
Size: 2 genes in 1 operons
Method: comparative genomics reconstruction; positions are relative to the first gene's start codon

Regulated operons:
Operon cadD1-czcR1
  Sites: ATATATCAAATTCGATATAT at -60 (score 6.5); GTATATCGAATTTGATATAT at -33 (score 6.3)
  cadD1 (LAR_1705): Predicted permease, cadmium resistance protein
  czcR1 (LAR_1706): Cobalt-zinc-cadmium resistance transcriptional regulator CzcR1, ArsR family
